ADAM17
Type: protein
Organism: Homo sapiens
Identifier: P78536
Protein name: Disintegrin and metalloproteinase domain-containing protein 17

Curated causal relations that act on it:
1. GPR50 (Melatonin-related receptor) up-regulates the activity of ADAM17 by binding.
  Evidence (PMID 32405532; Homo sapiens, Hep-G2 cell): GPR50 and ADAM17 can directly interact with each other (as both are cell membrane proteins), which was confirmed via coimmunoprecipitation (coIP; Figure 6C), indicating that ligand-independent Notch signaling activation is mediated through the GPR50-ADAM17 interaction
2. ERK1/2 (protein family: MAPK3, MAPK1) up-regulates ADAM17 by phosphorylation at Thr735 (KPFPAPQtPGRLQPA).
  Evidence (PMID 12058067; Homo sapiens): We report that the cytosolic tail of the tumor necrosis factor alpha-converting enzyme (tace) is phosphorylated by erk at threonine 735.These results demonstrate that secretases are able to discriminate between the different stimuli that trigger membrane protein ectodomain cleavage and indicate that phosphorylation by mapks may regulate the proteolytic function of membrane secretases.
3. MAPK14 (Mitogen-activated protein kinase 14) up-regulates the activity of ADAM17 by phosphorylation at Thr735 (KPFPAPQtPGRLQPA).
  Evidence (PMID 20188673; Cricetulus griseus, CHO cell): We show that p38 MAP kinase, which is activated in response to inflammatory or stress signals, directly activates TACE, a membrane-associated metalloprotease that is also known as ADAM17 and effects shedding in response to growth factors and Erk MAP kinase activation. p38alpha MAP kinase interacts with the cytoplasmic domain of TACE and phosphorylates it on Thr(735), which is required for TACE-mediated ectodomain shedding
4. MAPK3 (Mitogen-activated protein kinase 3) up-regulates ADAM17 by phosphorylation at Thr735 (KPFPAPQtPGRLQPA).
  Evidence (PMID 12058067; Homo sapiens): Extracellular signal-regulated kinase phosphorylates tumor necrosis factor alpha-converting enzyme at threonine 735: a potential role in regulated sheddingwe show that extracellular signal-regulated kinase (erk) acts as an intermediate in protein kinase c-regulated trka cleavage. We report that the cytosolic tail of the tumor necrosis factor alpha-converting enzyme (tace) is phosphorylated by erk at threonine 735. In addition, we show that erk and tace associate. This association is favored by erk activation and by the presence of threonine 735. In contrast to the erk route, the p38 mapk was able to stimulate trka cleavage in cells devoid of tace activity, indicating that other proteases are also involved in trka shedding.
5. SRC (Proto-oncogene tyrosine-protein kinase Src) up-regulates the activity of ADAM17 by phosphorylation.
  Evidence (PMID 25371038; Homo sapiens): These data suggests that Src mediates TACE activation in mechanically stressed cardiomyocytes and this mechanism could be exploited for specific blockade of TNFalpha secretion and its detrimental effects in congestive heart failure. We found that the non receptor tyrosine kinase Src mediates TACE activation in mechanically stretched rat cardiomyocytes by phosphorylating the Tyr 702 residue within the intracellular tail of TACE.
6. hsa-miR-148a-3p (microRNA) represses the expression of ADAM17 by post transcriptional regulation.
  Evidence (PMID 33356812; Homo sapiens, HCT-116 cell): Transfection of HCT116 with miR-148a inhibited ADAM17 expression and luciferase activity. MiR-148a directly suppresses ADAM17 in colonocytes and is downregulated in colon cancer.
7. hsa-miR-338-3p (microRNA) represses the expression of ADAM17 by post transcriptional regulation.
  Evidence (PMID 26617808; Homo sapiens, HEK-293T cell): MiR-338-3p is significantly reduced in gastric cancer and inhibits cell proliferation, migration and invasion through downregulation of ADAM17, therefore, miR-338-3p may represent a potential therapeutic target for gastric cancer intervention.
8. hsa-mir-145-5p (microRNA) represses the expression of ADAM17 by post transcriptional regulation.
  Evidence (PMID 23076445; Homo sapiens, U-251SP cell): Ectopic expression of miR-145 in U87 and U251n glioma cells caused decreased proliferation, migration and invasion with accompanying low protein expression of ADAM17.
9. hsa-mir-152-3p (microRNA) represses the expression of ADAM17 by post transcriptional regulation.
  Evidence (PMID 33356812; Homo sapiens, HCT-116 cell): Transfection of HCT116 with miR-152-3p inhibited ADAM17 expression and luciferase activity.MiR-152 directly suppresses ADAM17 in colonocytes and is downregulated in colon cancer.
10. hsa-mir-224-5p (microRNA) represses the expression of ADAM17 by post transcriptional regulation.
  Evidence (PMID 31207072; Homo sapiens, SCC-9 cell): Luciferase and Western blot assays revealed that ADAM17 protein was a downstream target of miR-224. MiR-224 inhibits the growth and invasion of OSCC cells by regulating the expression of ADAM17.
11. hsa-mir-708-3p (microRNA) represses the expression of ADAM17 by post transcriptional regulation.
  Evidence (PMID 29869625; Homo sapiens, MRC-5 cell): MiR-708-3p directly regulates its target gene, a disintegrin and metalloproteinase 17 (ADAM17), through a binding site in the 3' untranslated region. MiR-708-3p blocked the expression of ADAM17